Regulated entity: PPP3CA
Type: protein
Organism: Homo sapiens
Identifier: Q08209
Protein name: Protein phosphatase 3 catalytic subunit alpha

Curated causal relations that act on it:
1. IGF1 (Insulin-like growth factor 1) up-regulates PPP3CA (indirect).
  Evidence (PMID 10448861; Mus musculus, C2C12 cell, satellite cell, muscle, skeletal muscle, myotube): Treatment with igf-1 or insulin and dexamethasone mobilizes intracellular calcium, activates the ca2+/calmodulin-dependent phosphatase calcineurin, and induces the nuclear translocation of the transcription factor nf-atc1.
2. TRPC6 (Short transient receptor potential channel 6) up-regulates the activity of PPP3CA (indirect).
  Evidence (PMID 27383564; Homo sapiens): TRPC6 channel-dependent [Ca2+]i elevation and sequential activation of the calcineurin.
3. CALM1 (Calmodulin-1) up-regulates PPP3CA by binding.
  Evidence (PMID 11796223; Homo sapiens): Calcium-bound calmodulin associates with calcineurin (cn), releasing the phosphatase from the repressive effects on an autoinhibitory domain.
4. CALM2 (Calmodulin-2) up-regulates PPP3CA by binding.
  Evidence (PMID 11796223; Homo sapiens): Calcium-bound calmodulin associates with calcineurin (cn), releasing the phosphatase from the repressive effects on an autoinhibitory domain.
5. CALM3 (Calmodulin-3) up-regulates PPP3CA by binding.
  Evidence (PMID 11796223; Homo sapiens): Calcium-bound calmodulin associates with calcineurin (cn), releasing the phosphatase from the repressive effects on an autoinhibitory domain.
6. calcium(2+) (small molecule) up-regulates PPP3CA by chemical activation.
  Evidence (PMID 21880741; Homo sapiens): Except for nfat5, nfatc1c4 are activated upon a rise in intracellular ca2+, which stimulates the serine/threonine phosphatase activity of calcineurin the ca2+-calcineurin signal is the most important signal for regulating nfat activation, but the signal that leads to ca2+ influx during neural tube differentiation is still unclear.
  Evidence (PMID 22944199; Homo sapiens): Non-canonical Wnt/Ca2+ pathway has also been implicated in multiple functions including cell adhesion and cell movements during gastrulation. In this signaling cascade, binding of Wnt to the Fzd receptor leads to the release of intracellular Ca2+, a process which is mediated through heterotrimeric G proteins, PLC (phospholipase C) and CamKII (calcium-calmodulin-dependent kinae II) as well as PKC (protein kinase C). The increased intracellular Ca2+ concentration also activates the calcineurin phosphatase, leading to activation of the transcription factor NFAT (nuclear factor of activated T cell).
7. RCAN1 (Calcipressin-1) down-regulates the activity of PPP3CA by binding.
  Evidence (PMID 12554096; Homo sapiens): MCIP proteins can bind to and inhibit calcineurin, a calcium/calmodulin-regulated serine/threonine protein phosphatase that is activated during cardiac hypertrophy and failure
8. cyclosporin A (chemical) down-regulates PPP3CA by chemical inhibition.
  Evidence (PMID 15276472; Homo sapiens): Calcineurin catalytic activity is inhibited by the immunosuppressive drugs cyclosporine and fk506 through complexes with immunophilin proteins.
9. tacrolimus (anhydrous) (chemical) down-regulates PPP3CA by chemical inhibition.
  Evidence (PMID 15276472; Homo sapiens): Calcineurin catalytic activity is inhibited by the immunosuppressive drugs cyclosporine and fk506 through complexes with immunophilin proteins.
10. EIF2AK3 (Eukaryotic translation initiation factor 2-alpha kinase 3) down-regulates the activity of PPP3CA by phosphorylation.
  Evidence (PMID 20700529; Homo sapiens): CN becomes phosphorylated by PERK, decreasing its activity. Finally, evidence is presented that PERK phosphorylates CN-A at low resting levels of Ca 2+.
11. TRIM63 (E3 ubiquitin-protein ligase TRIM63) down-regulates the quantity of PPP3CA by ubiquitination.
  Evidence (PMID 24526353; Homo sapiens): First, downregulation of MuRF1 significantly attenuates degradation of CnA in cardiomyocytes in vitro, indicating that endogenous MuRF1 negatively regulates the stability of CnA in a cell-autonomous manner. Furthermore, MuRF1 directly ubiquitinated CnA in vitro. These results suggest that MuRF1 directly polyubiquitinates CnA.